DGAT1 (Homo sapiens): relations recorded in Recon X
Pathway Commons derived these pairs by rule from the database's reactions. Any PMIDs belong to those reactions, and may not test the pair.

DGAT1 catalyses a step that follows the step catalysed by DGKA [PMID 11481335]; DGKB [PMID 11481335]; DGKD [PMID 11481335]; DGKG [PMID 11481335]; DGKH [PMID 11481335]; DGKI [PMID 11481335]; DGKQ [PMID 11481335]; DGKZ [PMID 11481335]; LPL [PMID 1969408, 11481335]; MOGAT1 [PMID 11481335, 11672446, 12618427, 12824082, 14521909, 14970677 and 1 more]; MOGAT2 [PMID 11481335, 11672446, 12618427, 12824082, 14521909, 14970677 and 1 more]; PLCB3 [PMID 1644792, 2167438, 7607669, 7612006, 7633416, 7789993 and 17 more]; PLCB4 [PMID 1644792, 2167438, 7607669, 7612006, 7633416, 7789993 and 17 more]; PLCD1 [PMID 1644792, 2167438, 7607669, 7612006, 7633416, 7789993 and 18 more]; PLCD3 [PMID 1644792, 2167438, 7607669, 7612006, 7633416, 7789993 and 17 more]; PLCD4 [PMID 1644792, 2167438, 7607669, 7612006, 7633416, 7789993 and 21 more]; PLCE1 [PMID 1644792, 2167438, 7607669, 7612006, 7633416, 7789993 and 17 more]; PLCG1 [PMID 1644792, 2167438, 7607669, 7612006, 7633416, 7789993 and 17 more]; PLCG2 [PMID 1644792, 2167438, 7607669, 7612006, 7633416, 7789993 and 19 more]; PLCH1 [PMID 1644792, 2167438, 7607669, 7612006, 7633416, 7789993 and 17 more]; PLCH2 [PMID 1644792, 2167438, 7607669, 7612006, 7633416, 7789993 and 17 more]; PLCL1 [PMID 1644792, 2167438, 7607669, 7612006, 7633416, 7789993 and 17 more]; PLCXD2 [PMID 1644792, 2167438, 7607669, 7612006, 7633416, 7789993 and 17 more]; PLCZ1 [PMID 1644792, 2167438, 7607669, 7612006, 7633416, 7789993 and 17 more]; PLPP1 [PMID 11481335].
DGAT1 catalyses a step that follows the step catalysed by PLPP2 [PMID 11481335]; PLPP3 [PMID 11481335]; SGMS1 [PMID 11481335, 14685263, 17449912]; SLC27A4 [PMID 9, 2009, 10518211, 11481335, 12856180, 20086080].
DGAT1 catalyses a step that precedes the step catalysed by AACS [PMID 7061490, 9756920, 10843999, 11481335, 11672446, 12623130 and 4 more]; ACAT2 [PMID 11481335, 15733928]; ACLY [PMID 1371749, 2295639, 9756920, 11481335, 11672446, 14521909 and 8 more]; ACOT12 [PMID 238571, 2901103, 10843999, 11481335, 14086739]; ACOT6 [PMID 9153233, 10092594, 10578051, 10817395, 10944470, 11013297 and 5 more]; ACP2 [PMID 3741411, 6884990, 10884298, 11481335, 12239217, 12543708 and 1 more]; ACP3 [PMID 3741411, 6884990, 10884298, 11481335, 12239217, 12543708 and 1 more]; ACP5 [PMID 3741411, 6884990, 10884298, 11481335, 12239217, 12543708 and 1 more]; ACP6 [PMID 3741411, 6884990, 10884298, 11481335, 12239217, 12543708 and 1 more]; ACSBG2 [PMID 9756920, 10954726, 11481335, 11672446, 12975357, 14521909 and 4 more]; ACSL1 [PMID 1531127, 9756920, 10548543, 11481335, 11672446, 14521909 and 4 more]; ACSL3 [PMID 1531127, 9756920, 10548543, 11481335, 11672446, 11889465 and 8 more]; ACSL4 [PMID 9756920, 11481335, 11672446, 11889465, 12525535, 14521909 and 4 more]; ACSL5 [PMID 1531127, 9756920, 10548543, 11481335, 11672446, 14521909 and 3 more]; ACSS2 [PMID 9756920, 10843999, 11481335, 11672446, 12623130, 14521909 and 1 more]; ALDH1A3 [PMID 6884990, 11481335, 12810727]; ALDH3A1 [PMID 6884990, 11481335, 12810727]; ALDH3B1 [PMID 6884990, 11481335, 12810727]; ALDH3B2 [PMID 6884990, 11481335, 12810727]; ALPG [PMID 3741411, 6884990, 10884298, 11481335, 12239217, 12543708 and 1 more]; ALPI [PMID 3741411, 6884990, 10884298, 11481335, 12239217, 12543708 and 1 more]; ALPL [PMID 3741411, 6884990, 10884298, 11481335, 12239217, 12543708 and 1 more]; ALPP [PMID 3741411, 6884990, 10884298, 11481335, 12239217, 12543708 and 1 more]; BAAT [PMID 9153233, 10092594, 10578051, 10817395, 10884298, 10944470 and 7 more]; CHAT [PMID 10861222, 11481335].
DGAT1 catalyses a step that precedes the step catalysed by CPT1A [PMID 44, 3955080, 7551818, 7977144, 8214594, 8491807 and 30 more]; CPT1B [PMID 44, 3955080, 7551818, 7977144, 8214594, 8491807 and 30 more]; CPT1C [PMID 44, 3955080, 7551818, 7977144, 8214594, 8491807 and 29 more]; CPT2 [PMID 44, 1528846, 3955080, 7551818, 7977144, 8214594 and 30 more]; ENPP1 [PMID 3741411, 6884990, 10884298, 11481335, 12239217, 12543708 and 1 more]; FASN [PMID 11481335, 11756679, 15507492]; GLYCTK [PMID 4561013, 11481335, 12815048]; GPD2 [PMID 1924964, 2009071, 2884217, 7341659, 10843999, 11481335]; IDH1 [PMID 1735445, 1988962, 2355017, 6361812, 7892212, 11481335]; IDH2 [PMID 1735445, 1988962, 2355017, 6361812, 7892212, 11481335]; LEFTY1 [PMID 438652, 6173037, 10749848, 10884298, 11481335, 15026425]; LPL [PMID 1969408, 11481335]; NUDT12 [PMID 3741411, 6884990, 10884298, 11481335, 12239217, 12543708 and 1 more]; PYCR1 [PMID 438652, 6173037, 10749848, 10884298, 11481335, 15026425]; PYCR2 [PMID 438652, 6173037, 10749848, 10884298, 11481335, 15026425]; PYCR3 [PMID 438652, 6173037, 10749848, 10884298, 11481335, 15026425]; SLC25A16 [PMID 9756920, 11158296, 11481335, 11672446, 14521909, 14598172 and 3 more]; SLC27A2 [PMID 9756920, 10198260, 10479480, 10749848, 11481335, 11591435 and 10 more]; SLC27A3 [PMID 11481335, 16357361, 16868315, 17495600, 17901542]; SLC27A4 [PMID 9, 2009, 10518211, 11481335, 12856180, 15653672 and 5 more]; SLC27A5 [PMID 9756920, 10479480, 10749848, 11481335, 11672446, 11980911 and 6 more]; SLC27A6 [PMID 11481335, 16357361, 16868315, 17495600, 17901542].
DGAT1 controls consumption of diglyceride [PMID 11481335].
DGAT1 controls production of coenzyme A(4-) [PMID 9756920, 11481335, 11672446, 14521909, 15671038]; triglyceride [PMID 9756920, 11481335, 11672446, 14521909, 15671038].